L-proline biosynthesis in Anoxybacillus flavithermus (strain DSM 21510 / WK1)

Class: Amino-acid biosynthesis

Sub-pathway: L-glutamate 5-semialdehyde from L-glutamate
Step 2 of 2: Gamma-glutamyl phosphate reductase, gene proA (Aflv_1271), UniProt B7GJH1, EC 1.2.1.41
  L-glutamate 5-semialdehyde + phosphate + NADP(+) = L-glutamyl 5-phosphate + NADPH + H(+) [RHEA:19541]
  Location: Cytoplasm
  Evidence for the pathway: by sequence model
